R-3-Hydroxypalmitoyl-ACPs (cpd28023) in ModelSEED biochemistry

formula C27H52N2O9PRS, charge -2; SMILES *[NH2+][C@@H](COP(=O)([O-])OCC(C)(C)[C@@H](O)C(=O)NCCC(=O)NCCSC(=O)C[C@H](O)CCCCCCCCCCCCC)C(*)=O

Synonyms: O-(S-3R-hydroxyhexadecanoylpantetheine-4'-phosphoryl)-L-serine residue; O-(S-3R-hydroxyhexadecanoylpantetheine-4'-phosphoryl)-L-serine(1-) residue; O-(S-3R-hydroxypalmitoylpantetheine-4'-phosphoryl)-L-serine(1-) residue; a (3R)-3-hydroxyhexadecanoyl-[acp]; a (3R)-3-hydroxypalmitoyl-[acp]; a beta-hydroxypalmitoyl-[acp]; a beta-hydroxypalmitoyl-[acyl-carier-protein]; an (R)-3-hydroxypalmitoyl-[acp]

MetaCyc R-3-Hydroxypalmitoyl-ACPs; ChEBI 78480; BiGG 3hpalmACP

Consumed in:
- R-3-Hydroxypalmitoyl-ACPs <=> H2O + H+ + (2E)-Hexadecenoyl-[acp] (rxn18937, EC 4.2.1.61)
- NADP + R-3-Hydroxypalmitoyl-ACPs <=> NADPH + H+ + 3-oxohexadecanoyl-acp (rxn25649, EC 1.1.1.100)
- R-3-Hydroxypalmitoyl-ACPs + UDP-2-acetamido-3-amino-2,3-dideoxy-alpha-D-glucopyranose <=> H+ + ACP + UDP-2-acetamido-2,3-dideoxy-3-{[(3R)-3-hydroxyhexadecanoyl]amino}-alpha-D-glucopyranose (rxn57404)
- Glycine + R-3-Hydroxypalmitoyl-ACPs <=> H+ + ACP + N-(3-hydroxyhexadecanoyl)glycine (rxn58763)